# (Gal)1 (GalNAc)1 (Glc)1
KEGG glycan G07738

[Properties]
  Mass: 545.5
  Composition: (Gal)1 (GalNAc)1 (Glc)1

[Cross-references]
  CCSD
  GlyTouCan: G92679KQ
  JCGGDB: JCGG-STR013430
